ivarmacitinib
Type: synthetic organic, approved drug

Targets:
Janus kinase 1 [JAK1] (inhibitor, inhibition; pIC50 8.7; human)
Janus kinase 2 [JAK2] (inhibitor, inhibition; pIC50 8.3; human)